Xrcc6 (MGI:MGI:95606)
GO-CAM causal activity model. Organism: Mus musculus.

Annotated activities:
- Xrcc6 has double-stranded DNA binding [direct assay: PMID 20150414]
- Xrcc6 acts causally upstream of or within double-strand break repair via nonhomologous end joining [mutant phenotype: PMID 11751629]
- Xrcc6 acts causally upstream of or within response to ionizing radiation [mutant phenotype: PMID 21568942]
- Xrcc6 acts causally upstream of or within V(D)J recombination (occurs in fibroblast) [mutant phenotype: PMID 10716994]
- Xrcc6 acts causally upstream of or within double-strand break repair [mutant phenotype: PMID 11751629]
- Xrcc6 acts causally upstream of or within positive regulation of neurogenesis [mutant phenotype: PMID 10716994]
- Xrcc6 acts causally upstream of or within DNA damage response (occurs in totipotent stem cell) [mutant phenotype: PMID 15979950]
Other statements:
- Xrcc6 (located in cytoplasm) [direct assay: PMID 12604618]
- Xrcc6 (located in nucleus) [direct assay: PMID 12604618]